Complex: bZIP transcription factor complex, BATF2-DBP
Organism: Homo sapiens
Complex Portal accession: CPX-7068
Also called: DBP-BATF2 transcription factor complex
Assembly: Heterodimer

Transcription factor complex which binds to a specific DNA consensus sequence to regulate transcription. The DNA recognition sequence depends on the composition of the bZIP dimer with the complex either binding to the preferred region of one of the partners or to a novel bZIP cognate site.

Properties: Dimerization is mediated by the basic leucine-zipper (bZIP) 60-80 amino acid domain, consisting of a highly conserved DNA binding basic region and a more diversified leucine zipper dimerization region. The latter domain adopts an alpha helical structure where leucine, or leucine-like, side chains line up on the same side of the helix and interact with the alpha helix of the leucine zipper of the other family member to enable dimer formation. DNA binding specificity appears to be linked to low-affinity binding sites which guide transcription factors to their cognate target sites.

Gene Ontology: regulation of transcription by RNA polymerase II (GO:0006357); nucleus (GO:0005634); RNA polymerase II transcription regulatory region sequence-specific DNA binding (GO:0000977); DNA-binding transcription factor activity, RNA polymerase II-specific (GO:0000981); RNA polymerase II transcription regulator complex (GO:0090575)

Components:
DBP (D site-binding protein, UniProt Q10586), 1 copy
BATF2 (Basic leucine zipper transcriptional factor ATF-like 2, UniProt Q8N1L9), 1 copy

Evidence: physical interaction evidence used in manual assertion (ECO:0000353); intact:EBI-26589390
References: PMID 28186491, PMID 23661758